Noncanonical Functions of Enzyme Cofactors as Building Blocks in Natural Product Biosynthesis
Noncanonical Functions of Enzyme Cofactors as Building Blocks in Natural Product Biosynthesis. Lena Barra, et al. JACS Au. 2022 Sep 26;2(9):1950-1963. PMC9516700, F15

(a) Proposed biosynthetic pathway from protoporphyrinogen IX (32) to tolyporphin A (31). (b) Catabolic pathway from heme (30) to biliverdin (33) and anaerobilin (34). 5-dA = 5′-deoxyadenosyl radical.
